EC 3.4.22.1: cathepsin B (BRENDA) (part 11 of 17)
Reaction: Hydrolysis of proteins with broad specificity for peptide bonds. Preferentially cleaves -Arg-Arg-/- bonds in small molecule substrates (thus differing from cathepsin L). In addition to being an endopeptidase, shows peptidyl-dipeptidase activity, liberating C-terminal dipeptides
Molecular weight in Mus musculus: 24000-25000 Da (mature protein, SDS-PAGE) [Ebert 2004]; 31000 Da (monomer, intermediate form, SDS-PAGE) [Ebert 2004]; 43000-46000 Da (proenzyme, SDS-PAGE) [Ebert 2004]; 400000 Da (gel filtration) [Ebert 2004]; 26000 Da (x * 29000, mature cathepsin B, single-chain form, SDS-PAGE, x * 26000, mature cathepsin B, heavy-chain, SDS-PAGE) [Terada 2010]; 29000 Da (x * 29000, mature cathepsin B, single-chain form, SDS-PAGE, x * 26000, mature cathepsin B, heavy-chain, SDS-PAGE) [Terada 2010]
pH optimum in Mus musculus: 6 (assay at) [Caglic 2009, Vreemann 2009]; 5.5 (assay at) [Dong 2009]
pH range in Mus musculus: 5.5-7 [Olstein 1983]
Temperature optimum in Mus musculus: 37 °C (assay at) [Caglic 2009, Ha 2008]; 40 °C (assay at) [Vreemann 2009]; 22 °C (assay at room temperature) [Dong 2009]
pH stability in Mus musculus: 4-7 (stable) [Olstein 1983]
Cloning in Mus musculus: procathepsin B [Ebert 2004]; expression in inclusion bodies in Escherichia coli, cathepsin B gene is located on chromosome 14 of the mouse genome [Caglic 2009]; expression analysis by semi-quantitative RT-PCR in healthy and fulminant hepatic failure livers [Yan 2009]
Purification in Mus musculus: recombinant renatured enzyme expressed in inclusion bodies in Escherichia coli [Caglic 2009]
Renaturation in Mus musculus: recombinant enzyme from inclusion bodies from Escherichia coli [Caglic 2009]
Application in Mus musculus: medicine (enzyme is involved in neuronal cell death, particularly following ischemia) [Gray 2001]; medicine (cathepsin B inhibitors are effective therapeutic agents in treatment of Alzheimer's disease reducing the amyloid beta plaque load in brain regions by up to 55%, reducing the formation of amyloid beta 40 and amyloid beta 42 by 45% and 40%, and improving the memory function, overview) [Hook 2008]; drug development (cathepsin B is a target for development of inhibitors to lower amyloid-beta protein in Alzheimer's disease) [Hook 2009]; drug development (cathepsin B is a possible therapeutic target for the control of tumor progression) [Dong 2009]; medicine (pharmacologic modulation of cathepsin activity diminishes reovirus disease severity) [Johnson 2009]; pharmacology (use of benzyloxycarbonyl-L-phenylalanyl-alanine-fluoromethylketone for inhibition of cathepsin-B seems a viable therapeutic strategy in TNF-alpha-mediated acute lung damage) [Oztay 2010]; medicine (engineering of a mouse T7 trypsinogen mutant (D22A,K24G), which is robustly activated by cathepsin B but cannot undergo autoactivation. These studies set the stage for the generation of a preclinical mouse model of CTSB-dependent pancreatitis) [Demcsak 2019]
Names used in Mus musculus: cathepsin B [Ebert 2004, Wang 2012, Wong 2013, Toomey 2014]; CTSB [Vasiljeva 2006, Ha 2008, Vasiljeva 2008, Moles 2009, Ha 2010, Johnson 2009, Wong 2013, Xiaofei 2018, Demcsak 2019]; cathepsin B belongs to the class of lysosomal cysteine cathepsins [Tu 2008]; CatB [Sun 2008, Hook 2009, Wang 2012, Ni 2019]; CTB [Oberle 2010]; Cath-B [Zhang 2009]; cathepsin-B [Zhang 2009]; cat B [Lemaire 2009]

Protein in Bos taurus: studied in [Mycek 1970, Spizz 1997, Suhar 1979, Etherington 1976, Otto 1975, Watanabe 1979, Deval 1990, Stachowiak 2004, Yamamoto 2002, Pillay 2002, Yamamoto 2000, Crabb 2002, Watanabe 2006, Zhou 2009, Casini 2008, Hoang 2008b, Spencer 2009a, Mura 2010, Balboula 2010]; single-chain and double-chain isoform [Sentandreu 2003]; CTSB (P07688) [Gilmore 2005, Ruzza 2006, Balboula 2013]
Natural substrates and products in Bos taurus: Proteins + H2O -> ? [Mycek 1970, Spizz 1997, Etherington 1976, Otto 1975, Watanabe 1979, Deval 1990]; myristoylated alanine-rich C kinase substrate + H2O -> ? (i.e. MARCKS) [Spizz 1997]; Proteins + H2O -> ? (turnover of intracellular proteins) [Suhar 1979]
Substrates and products in Bos taurus: benzoyl-arginine ethyl ester + H2O -> benzoyl-arginine + ethanol [Mycek 1970]; benzoyl-DL-argininamide + H2O -> benzoyl-DL-arginine + NH3 [Mycek 1970]; myristoylated alanine-rich C kinase substrate + H2O -> p40 + ? (i.e. MARCKS) [Spizz 1997]; benzoyl-DL-Arg-beta-naphthylamide + H2O -> benzoyl-DL-Arg + beta-naphthylamine [Suhar 1979]; beta-lipotropin + H2O -> hydrolyzed beta-lipotropin [Suhar 1979]; histones + H2O -> hydrolyzed histones [Suhar 1979]; Collagen + H2O -> Hydrolyzed collagen [Etherington 1976]; benzoyl-DL-Arg-p-nitroanilide + H2O -> benzoyl-DL-Arg + p-nitroaniline [Otto 1975]; benzoyl-L-Arg-p-nitroanilide + H2O -> benzoyl-L-Arg + p-nitroaniline [Otto 1975]; trypsinogen + H2O -> trypsin + peptide [Otto 1975]; benzyloxycarbonyl-Lys-4-nitrophenyl ester + H2O -> benzyloxycarbonyl-Lys + 4-nitrophenol [Watanabe 1979]; benzyloxycarbonyl-Arg-Arg-4-methylcoumarin 7-amide + H2O -> benzyloxycarbonyl-Arg-Arg + 7-amino-4-methylcoumarin [Deval 1990]; carbobenzoxy-Arg-Arg-7-amido-4-methylcoumarin + H2O -> carbobenzoxy-Arg-Arg + 7-amino-4-methylcoumarin [Deval 1990, Hoang 2008b]; 4-(4-dimethylaminophenylazo)benzoyl-IEGIE-5-[(2-aminoethyl)amino]naphthalene-1-sulfonic acid + H2O -> 4-(4-dimethylaminophenylazo)benzoyl-IEGIE + 5-[(2-aminoethyl)amino]naphthalene-1-sulfonic acid (no hydrolysis at pH 6.0) [Stachowiak 2004]; 4-(4-dimethylaminophenylazo)benzoyl-L-Arg-L-Leu-L-Arg-Gly-L-Phe-D-Glu-5-[(2-aminoethyl)amino]naphthalene-1-sulfonic acid + H2O -> 4-(4-dimethylaminophenylazo)benzoyl-L-Arg-L-Leu-L-Arg-Gly-L-Phe-D-Glu + 5-[(2-aminoethyl)amino]naphthalene-1-sulfonic acid [Stachowiak 2004]; 4-(4-dimethylaminophenylazo)benzoyl-L-Arg-L-Leu-L-Arg-Gly-L-Phe-L-Glu-5-[(2-aminoethyl)amino]naphthalene-1-sulfonic acid + H2O -> 4-(4-dimethylaminophenylazo)benzoyl-L-Arg-L-Leu-L-Arg-Gly-L-Phe-L-Glu + 5-[(2-aminoethyl)amino]naphthalene-1-sulfonic acid [Stachowiak 2004]; 4-(4-dimethylaminophenylazo)benzoyl-L-Leu-L-Arg-Gly-L-Phe-D-Glu-5-[(2-aminoethyl)amino]naphthalene-1-sulfonic acid + H2O -> 4-(4-dimethylaminophenylazo)benzoyl-L-Leu-L-Arg-Gly-L-Phe-D-Glu + 5-[(2-aminoethyl)amino]naphthalene-1-sulfonic acid [Stachowiak 2004]; 4-(4-dimethylaminophenylazo)benzoyl-L-Leu-L-Arg-Gly-L-Phe-L-Glu-5-[(2-aminoethyl)amino]naphthalene-1-sulfonic acid + H2O -> 4-(4-dimethylaminophenylazo)benzoyl-L-Leu-L-Arg-Gly-L-Phe-L-Glu + 5-[(2-aminoethyl)amino]naphthalene-1-sulfonic acid [Stachowiak 2004]; 4-(4-dimethylaminophenylazo)benzoyl-LEGIE-5-[(2-aminoethyl)amino]naphthalene-1-sulfonic acid + H2O -> 4-(4-dimethylaminophenylazo)benzoyl-LEGIE + 5-[(2-aminoethyl)amino]naphthalene-1-sulfonic acid (no hydrolysis at pH 6.0) [Stachowiak 2004]
Substrates and products in Bos taurus: 4-(4-dimethylaminophenylazo)benzoyl-LRGIE-5-[(2-aminoethyl)amino]naphthalene-1-sulfonic acid + H2O -> 4-(4-dimethylaminophenylazo)benzoyl-LRGIE + 5-[(2-aminoethyl)amino]naphthalene-1-sulfonic acid [Stachowiak 2004]; 4-(4-dimethylaminophenylazo)benzoyl-RIEGIE-5-[(2-aminoethyl)amino]naphthalene-1-sulfonic acid + H2O -> 4-(4-dimethylaminophenylazo)benzoyl-RIEGIE + 5-[(2-aminoethyl)amino]naphthalene-1-sulfonic acid [Stachowiak 2004]; 4-(4-dimethylaminophenylazo)benzoyl-RIIEGIE-5-[(2-aminoethyl)amino]naphthalene-1-sulfonic acid + H2O -> 4-(4-dimethylaminophenylazo)benzoyl-RIIEGIE + 5-[(2-aminoethyl)amino]naphthalene-1-sulfonic acid (no hydrolysis at pH 6.0) [Stachowiak 2004]; 4-(4-dimethylaminophenylazo)benzoyl-RLEGIE-5-[(2-aminoethyl)amino]naphthalene-1-sulfonic acid + H2O -> 4-(4-dimethylaminophenylazo)benzoyl-RLEGIE + 5-[(2-aminoethyl)amino]naphthalene-1-sulfonic acid [Stachowiak 2004]; 4-(4-dimethylaminophenylazo)benzoyl-RLVG-beta-(2-naphthyl)alanine-E-5-[(2-aminoethyl)amino]naphthalene-1-sulfonic acid + H2O -> 4-(4-dimethylaminophenylazo)benzoyl-RLVG-beta-(2-naphthyl)alanine-E + 5-[(2-aminoethyl)amino]naphthalene-1-sulfonic acid [Stachowiak 2004]; 4-(4-dimethylaminophenylazo)benzoyl-RLVGFD-5-[(2-aminoethyl)amino]naphthalene-1-sulfonic acid + H2O -> 4-(4-dimethylaminophenylazo)benzoyl-RLVGFD + 5-[(2-aminoethyl)amino]naphthalene-1-sulfonic acid [Stachowiak 2004]; 4-(4-dimethylaminophenylazo)benzoyl-RLVGFE-5-[(2-aminoethyl)amino]naphthalene-1-sulfonic acid + H2O -> 4-(4-dimethylaminophenylazo)benzoyl-RLVGFE + 5-[(2-aminoethyl)amino]naphthalene-1-sulfonic acid [Stachowiak 2004]; 4-(4-dimethylaminophenylazo)benzoyl-RLVGFL-alpha-aminoadipic acid-5-[(2-aminoethyl)amino]naphthalene-1-sulfonic acid + H2O -> 4-(4-dimethylaminophenylazo)benzoyl-RLVGFL-alpha-aminoadipic acid + 5-[(2-aminoethyl)amino]naphthalene-1-sulfonic acid [Stachowiak 2004]; 4-(4-dimethylaminophenylazo)benzoyl-RLVGWE-5-[(2-aminoethyl)amino]naphthalene-1-sulfonic acid + H2O -> 4-(4-dimethylaminophenylazo)benzoyl-RLVGWE + 5-[(2-aminoethyl)amino]naphthalene-1-sulfonic acid [Stachowiak 2004]; benzyloxycarbonyl-Phe-Arg-4-methylcoumarin-7-amide -> benzyloxycarbonyl-Phe-Arg + 7-amino-4-methylcoumarin [Sentandreu 2003]; 5-dimethylaminonaphthalene-1-sulfonyl-Phe-Arg-Phe(NO2)-Leu + H2O -> ? (pH 6.4, 37°C, 2 mM cysteine, 1 mM EDTA) [Gilmore 2005]; Z-Phe-Arg-4-methylcoumarin-7-amide + H2O -> Z-Phe-Arg + 7-amino-4-methylcoumarin [Ruzza 2006]; N-benzyloxycarbonyl-L-lysine 4-nitrophenyl ester + H2O -> ? [Spencer 2009a]
Substrates and products in Bos taurus: N-benzyloxycarbonyl-L-lysine 4-nitrophenyl ester + H2O -> N-benzyloxycarbonyl-L-lysine + 4-nitrophenol [Mura 2010]
Activators (+) in Bos taurus: 2,3-Dimercaptopropanol [Mycek 1970]; 2-mercaptoethanol (activates) [Mycek 1970, Suhar 1979]; 2-mercaptoethylamine [Mycek 1970]; cysteine (activates) [Mycek 1970, Suhar 1979, Deval 1990]; glutathione (activates) [Mycek 1970]; thiol compounds (required for full activity) [Mycek 1970, Otto 1975]; dithiothreitol (activates) [Suhar 1979, Deval 1990]; EDTA (activates) [Suhar 1979, Otto 1975]; thiol compounds (absolute requirement) [Suhar 1979]; thiol compounds [Deval 1990]; dithiothreitol (required to reduce the enzyme to its catalytically active form) [Mura 2010]
Inhibitors (-) in Bos taurus: iodoacetamide [Mycek 1970, Etherington 1976]; N-ethylmaleimide (no inhibition at 1 mM) [Mycek 1970]; p-chloromercuribenzoate [Mycek 1970]; N-(L-3-trans-propylcarbamoyloxirane-2-carbonyl)-Ile-Pro (CA-074) [Spizz 1997]; antipain [Suhar 1979]; chymostatin (80% inhibition at 6 microM) [Suhar 1979]; Hg2+ [Suhar 1979]; iodoacetic acid [Suhar 1979]; leupeptin [Suhar 1979, Etherington 1976, Deval 1990]; Zn2+ [Suhar 1979]; 2,2'-dipyridyl disulfide [Etherington 1976]; chymostatin [Etherington 1976]; N-tosyl-lysyl chloromethylketone [Etherington 1976]; Proteinase inhibitors (from chicken´s egg white) [Etherington 1976]; Benzyloxycarbonyl-Phe-Ala-CHN2 [Watanabe 1979]; peptidyl diazomethyl ketone derivatives [Watanabe 1979]; L-3-carboxy-2,3-trans-epoxypropionyl-leucylamido-(4-guanidino)butane (E-64) [Deval 1990]; CA074 [Yamamoto 2002, Yamamoto 2000]; CAA0445 noncovalent-type, specific [Yamamoto 2002]; E64c [Yamamoto 2002]; 4-hydroxy-2-nonenal (0.015 mM, 76% loss of activity, formation of Michael adducts with C29 of A chain and H150 of B chain) [Crabb 2002]; no inhibition with N-chloroacetyl-Gly-Gly-OH [Gilmore 2005]; N-chloroacetyl-Gly-Leu-OH [Gilmore 2005]; N-chloroacetyl-Leu-Leu-OH [Gilmore 2005]; N-chloroacetyl-Leu-Leu-OMe [Gilmore 2005]; N-chloroacetyl-Lys-Leu-OH [Gilmore 2005]; N-chloroacetyl-Phe-Leu-OH [Gilmore 2005]; N-chloroacetyl-Phe-Met-OH [Gilmore 2005]; N-chloroacetyl-Ser-Leu-OH [Gilmore 2005]; BzlNH-tES-Ile-Pro-OBzl [Watanabe 2006]; BzlNH-tES-Ile-Pro-OH [Watanabe 2006]; EtO-tES-Gly-Pro-OH [Watanabe 2006]; EtO-tES-Ile-Ala-OH [Watanabe 2006]; EtO-tES-Ile-Ile-OH [Watanabe 2006]; EtO-tES-Ile-OH [Watanabe 2006]; EtO-tES-Ile-Pro-OH (CA-030) [Watanabe 2006]; MeO-Gly-Gly-Leu-NH-tES-Leu-Pro-OH (NS-134) [Watanabe 2006]; N-(L-3-trans-carboxyoxirane-2-carbonyl)-L-leucylamino-3-methylbutane (E64c) [Watanabe 2006]; PrnNH-tES-Ile-Pro-OBzl [Watanabe 2006]; PrnNH-tES-Ile-Pro-OH (CA-074) [Watanabe 2006]; PrnNH-tES-Ile-Pro-OMe [Watanabe 2006]; inhibitor screening and docking studies to cathepsin B, overview. Predicted bioactivities of inhibitor candidates and molecular mechanics [Zhou 2009]; inhibition of cathepsin B by antitumor ruthenium(II)-arene compounds, mechanisms of binding/inhibition, overview [Casini 2008]; oxalo-RAPTA (ruthenium(II)-arene compound) [Casini 2008]; RAPTA-BC (ruthenium(II)-arene compound) [Casini 2008]; RAPTA-BI (ruthenium(II)-arene compound) [Casini 2008]; RAPTA-C (i.e. carbo-RAPTA, ruthenium(II)-arene compound) [Casini 2008]
Inhibitors (-) in Bos taurus: RAPTA-H (ruthenium(II)-arene compound) [Casini 2008]; RAPTA-Me+C (ruthenium(II)-arene compound) [Casini 2008]; RAPTA-NH3 (ruthenium(II)-arene compound) [Casini 2008]; RAPTA-OH (ruthenium(II)-arene compound) [Casini 2008]; RAPTA-pentaOH (binding structure from cyrstal structure of the inhibitor bound to cathepsin B, overview) [Casini 2008]; RAPTA-T (ruthenium(II)-arene compound) [Casini 2008]; RAPTA-TBMe (ruthenium(II)-arene compound) [Casini 2008]; RAPTA-TBOH (ruthenium(II)-arene compound) [Casini 2008]; isolation and identification of a protein inhibitor of cathepsin B from Pseudomonas sp. strain PB01, phylogenetic distribution in Pseudomonas species, overview [Hoang 2008b]; correlation between cathepsin B inhibition and cytotoxicity for a series of palladacycles, that show in vitro activity as cytotoxic agents on A2780/S cells and also as cathepsin B inhibitors, synthesis and crystal structure of palladacycles, overview [Spencer 2009a]; [(1-methyl-5-phenyl-1H-benzo[e][1,4]diazepin-2(3H)-one)Pd(1,3,5-triaza-7-phosphaadamantane)Cl] [Spencer 2009a]; [(benzyl(methyl)sulfane)Pd(1,3,5-triaza-7-phosphaadamantane)Cl] [Spencer 2009a]; [(N,N-dimethyl-1-phenylmethanamine)Pd(1,3,5-triaza-7-phosphaadamantane)Cl] [Spencer 2009a]; [Pd2((R)-3-isopropyl-1-methyl-5-phenyl-1H-benzo[e][1,4]diazepin-2(3H)-one)2(m-1,1'-bis(diphenylphosphino)ferrocene)Cl2] [Spencer 2009a]; [Pd2((R)-3-isopropyl-1-methyl-5-phenyl-1H-benzo[e][1,4]diazepin-2(3H)-one)2(m-1,2-bis(diphenylphosphino)ethane)Cl2] [Spencer 2009a]; [Pd2((S)-3-isopropyl-1-methyl-5-phenyl-1H-benzo[e][1,4]diazepin-2(3H)-one)2(m-1,2-bis(diphenylphosphino)ethane)Cl2] [Spencer 2009a]; [Pd2(1-methyl-5-phenyl-1H-benzo[e][1,4]diazepin-2(3H)-one)2(m-1,1'-bis(diphenylphosphino)ferrocene)Cl2] [Spencer 2009a]; [Pd2(1-methyl-5-phenyl-1H-benzo[e][1,4]diazepin-2(3H)-one)2(m-1,2-bis(diphenylphosphino)ethane)Cl2] [Spencer 2009a]; trans-cis-cis-[RuCl2(DMSO)2(2-amino-5-methyl-thiazole)2] (i.e. (PMRu52), a ruthenium(II) compound acting as a strong inhibitor of cathepsin B, crystal structure and binding structure analysis, overview) [Mura 2010]; E-64 (inhibition of cathepsin B greatly improves the developmental competence of bovine oocytes and increases the number of high-quality embryos, overview) [Balboula 2010]; N-(trans-epoxysuccinyl)-L-leucine 4-guanidinobutylamide (addition of E-64 significantly decreases the activities of cathepsin B and caspase 3, and TUNEL-positive cells in heat-shocked in vitro maturated (IVM) bovine cumulus-oocyte complexes. Addition of inhibitor during in vitro maturation under heat shock conditions significantly improves both developmental competence and quality of the produced embryos) [Balboula 2013]
IC50 in Bos taurus: 0.000023 mM for EtO-tES-Ile-Ala-OH [Watanabe 2006]; 0.000024 mM for EtO-tES-Ile-Ile-OH [Watanabe 2006]; 0.000029 mM for BzlNH-tES-Ile-Pro-OH [Watanabe 2006]; 0.000038 mM for PrnNH-tES-Ile-Pro-OH [Watanabe 2006]; 0.00004 mM for N-(L-3-trans-carboxyoxirane-2-carbonyl)-L-leucylamino-3-methylbutane [Watanabe 2006]; 0.00012 mM for EtO-tES-Ile-Pro-OH [Watanabe 2006]; 0.0091 mM for PrnNH-tES-Ile-Pro-OBzl [Watanabe 2006]; 0.0153 mM for EtO-tES-Gly-Pro-OH [Watanabe 2006]; 0.024 mM for EtO-tES-Ile-OH [Watanabe 2006]; 0.046 mM for BzlNH-tES-Ile-Pro-OBzl [Watanabe 2006]; 0.068 mM for PrnNH-tES-Ile-Pro-OMe [Watanabe 2006]; 0.0015 mM for RAPTA-T (pH 6.0, 30°C) [Casini 2008]; 0.0016 mM for RAPTA-OH (pH 6.0, 30°C) [Casini 2008]; 0.0025 mM for RAPTA-C (pH 6.0, 30°C) [Casini 2008]; 0.003 mM for RAPTA-NH3 (pH 6.0, 30°C) [Casini 2008]; 0.005 mM for RAPTA-BC (pH 6.0, 30°C) [Casini 2008]; 0.0065 mM for RAPTA-Me+C (pH 6.0, 30°C) [Casini 2008]; 0.007 mM for RAPTA-pentaOH (pH 6.0, 30°C) [Casini 2008]; 0.0245 mM for RAPTA-TBOH (pH 6.0, 30°C) [Casini 2008]; 0.082 mM for RAPTA-TBMe (pH 6.0, 30°C) [Casini 2008]; 0.1 mM for RAPTA-BI (above, pH 6.0, 30°C) [Casini 2008]; 0.2 mM for oxalo-RAPTA (above, pH 6.0, 30°C) [Casini 2008]; 0.2 mM for RAPTA-H (above, pH 6.0, 30°C) [Casini 2008]; 0.0000095 mM for [Pd2((R)-3-isopropyl-1-methyl-5-phenyl-1H-benzo[e][1,4]diazepin-2(3H)-one)2(m-1,2-bis(diphenylphosphino)ethane)Cl2] (pH 6.0, 30°C) [Spencer 2009a]; 0.000012 mM for [Pd2((S)-3-isopropyl-1-methyl-5-phenyl-1H-benzo[e][1,4]diazepin-2(3H)-one)2(m-1,2-bis(diphenylphosphino)ethane)Cl2] (pH 6.0, 30°C) [Spencer 2009a]; 0.000023 mM for [Pd2(1-methyl-5-phenyl-1H-benzo[e][1,4]diazepin-2(3H)-one)2(m-1,2-bis(diphenylphosphino)ethane)Cl2] (pH 6.0, 30°C) [Spencer 2009a]; 0.00003 mM for [Pd2(1-methyl-5-phenyl-1H-benzo[e][1,4]diazepin-2(3H)-one)2(m-1,1'-bis(diphenylphosphino)ferrocene)Cl2] (pH 6.0, 30°C) [Spencer 2009a]; 0.000038 mM for [Pd2((R)-3-isopropyl-1-methyl-5-phenyl-1H-benzo[e][1,4]diazepin-2(3H)-one)2(m-1,1'-bis(diphenylphosphino)ferrocene)Cl2] (pH 6.0, 30°C) [Spencer 2009a]; 0.00007 mM for [(N,N-dimethyl-1-phenylmethanamine)Pd(1,3,5-triaza-7-phosphaadamantane)Cl] (pH 6.0, 30°C) [Spencer 2009a]; 0.00015 mM for [(benzyl(methyl)sulfane)Pd(1,3,5-triaza-7-phosphaadamantane)Cl] (pH 6.0, 30°C) [Spencer 2009a]; 0.0002 mM for [(1-methyl-5-phenyl-1H-benzo[e][1,4]diazepin-2(3H)-one)Pd(1,3,5-triaza-7-phosphaadamantane)Cl] (pH 6.0, 30°C) [Spencer 2009a]; 0.0055 mM for trans-cis-cis-[RuCl2(DMSO)2(2-amino-5-methyl-thiazole)2] (pH 6.0, 30°C) [Mura 2010]
KM in Bos taurus: 0.53 mM for benzoyl-DL-Arg-beta-naphthylamide [Suhar 1979]; 0.114-0.125 mM for benzyloxycarbonyl-Arg-Arg-4-methylcoumaryl-7-amide [Deval 1990]; 0.001 mM for 4-(4-dimethylaminophenylazo)benzoyl-RLVG-beta-(2-naphthyl)alanine-E-5-[(2-aminoethyl)amino]naphthalene-1-sulfonic acid (pH 5.0) [Stachowiak 2004]; 0.0022 mM for 4-(4-dimethylaminophenylazo)benzoyl-RLVGFE-5-[(2-aminoethyl)amino]naphthalene-1-sulfonic acid (pH 6.0) [Stachowiak 2004]; 0.0028 mM for 4-(4-dimethylaminophenylazo)benzoyl-L-Arg-L-Leu-L-Arg-Gly-L-Phe-D-Glu-5-[(2-aminoethyl)amino]naphthalene-1-sulfonic acid (pH 5.0) [Stachowiak 2004]; 0.0029 mM for 4-(4-dimethylaminophenylazo)benzoyl-RLVGF-L-alpha-aminoadipic acid-5-[(2-aminoethyl)amino]naphthalene-1-sulfonic acid (pH 6.0) [Stachowiak 2004]; 0.003 mM for 4-(4-dimethylaminophenylazo)benzoyl-RLVGFD-5-[(2-aminoethyl)amino]naphthalene-1-sulfonic acid (pH 6.0) [Stachowiak 2004]; 0.0034 mM for 4-(4-dimethylaminophenylazo)benzoyl-RLEGIE-5-[(2-aminoethyl)amino]naphthalene-1-sulfonic acid (pH 6.0) [Stachowiak 2004]; 0.0035 mM for 4-(4-dimethylaminophenylazo)benzoyl-R-LVGFE-5-[(2-aminoethyl)amino]naphthalene-1-sulfonic acid (pH 5.0) [Stachowiak 2004]; 0.0035 mM for 4-(4-dimethylaminophenylazo)benzoyl-L-Arg-L-Leu-L-Arg-Gly-L-Phe-L-Glu-5-[(2-aminoethyl)amino]naphthalene-1-sulfonic acid (pH 4.5) [Stachowiak 2004]; 0.0036 mM for 4-(4-dimethylaminophenylazo)benzoyl-L-Arg-L-Leu-L-Arg-Gly-L-Phe-D-Glu-5-[(2-aminoethyl)amino]naphthalene-1-sulfonic acid (pH 6.0) [Stachowiak 2004]; 0.0037 mM for 4-(4-dimethylaminophenylazo)benzoyl-L-Leu-L-Arg-Gly-L-Phe-L-Glu-5-[(2-aminoethyl)amino]naphthalene-1-sulfonic acid (pH 6.0) [Stachowiak 2004]; 0.0037 mM for 4-(4-dimethylaminophenylazo)benzoyl-RIEGIE-5-[(2-aminoethyl)amino]naphthalene-1-sulfonic acid (pH 6.0) [Stachowiak 2004]; 0.0038 mM for 4-(4-dimethylaminophenylazo)benzoyl-RLVG-beta-(2-naphthyl)alanine-E-5-[(2-aminoethyl)amino]naphthalene-1-sulfonic acid (pH 6.0) [Stachowiak 2004]; 0.004 mM for 4-(4-dimethylaminophenylazo)benzoyl-IEGIE-5-[(2-aminoethyl)amino]naphthalene-1-sulfonic acid (pH 4.5) [Stachowiak 2004]; 0.0046 mM for 4-(4-dimethylaminophenylazo)benzoyl-RIEGIE-5-[(2-aminoethyl)amino]naphthalene-1-sulfonic acid (pH 4.5) [Stachowiak 2004]; 0.0046 mM for 4-(4-dimethylaminophenylazo)benzoyl-L-Leu-L-Arg-Gly-L-Phe-D-Glu-5-[(2-aminoethyl)amino]naphthalene-1-sulfonic acid (pH 6.0) [Stachowiak 2004]; 0.0047 mM for 4-(4-dimethylaminophenylazo)benzoyl-RLVGWE-5-[(2-aminoethyl)amino]naphthalene-1-sulfonic acid (pH 5.0) [Stachowiak 2004]
KM in Bos taurus: 0.0049 mM for 4-(4-dimethylaminophenylazo)benzoyl-RLEGIE-5-[(2-aminoethyl)amino]naphthalene-1-sulfonic acid (pH 4.5) [Stachowiak 2004]; 0.0053 mM for 4-(4-dimethylaminophenylazo)benzoyl-L-Arg-L-Leu-L-Arg-Gly-L-Phe-L-Glu-5-[(2-aminoethyl)amino]naphthalene-1-sulfonic acid (pH 6.0) [Stachowiak 2004]; 0.0055 mM for 4-(4-dimethylaminophenylazo)benzoyl-RIIEGIE-5-[(2-aminoethyl)amino]naphthalene-1-sulfonic acid (pH 4.5) [Stachowiak 2004]; 0.0056 mM for 4-(4-dimethylaminophenylazo)benzoyl-LEGIE-5-[(2-aminoethyl)amino]naphthalene-1-sulfonic acid (pH 4.5) [Stachowiak 2004]; 0.0059 mM for 4-(4-dimethylaminophenylazo)benzoyl-RLVGF-L-alpha-aminoadipic acid-5-[(2-aminoethyl)amino]naphthalene-1-sulfonic acid (pH 4.5) [Stachowiak 2004]; 0.006 mM for 4-(4-dimethylaminophenylazo)benzoyl-LRGIE-5-[(2-aminoethyl)amino]naphthalene-1-sulfonic acid (pH 4.5) [Stachowiak 2004]; 0.0066 mM for 4-(4-dimethylaminophenylazo)benzoyl-LRGIE-5-[(2-aminoethyl)amino]naphthalene-1-sulfonic acid (pH 6.0) [Stachowiak 2004]; 0.0078 mM for 4-(4-dimethylaminophenylazo)benzoyl-L-Leu-L-Arg-Gly-L-Phe-D-Glu-5-[(2-aminoethyl)amino]naphthalene-1-sulfonic acid (pH 5.0) [Stachowiak 2004]; 0.0078 mM for 4-(4-dimethylaminophenylazo)benzoyl-RLVGWE-5-[(2-aminoethyl)amino]naphthalene-1-sulfonic acid (pH 6.0) [Stachowiak 2004]; 0.0082 mM for 4-(4-dimethylaminophenylazo)benzoyl-L-Leu-L-Arg-Gly-L-Phe-L-Glu-5-[(2-aminoethyl)amino]naphthalene-1-sulfonic acid (pH 5.0) [Stachowiak 2004]; 0.0145 mM for 4-(4-dimethylaminophenylazo)benzoyl-RLVGFD-5-[(2-aminoethyl)amino]naphthalene-1-sulfonic acid (pH 4.5) [Stachowiak 2004]
kcat in Bos taurus: 0.075 s-1 for benzoyl-DL-Arg-beta-naphthylamide [Suhar 1979]; 52-75 s-1 for benzyloxycarbonyl-Arg-Arg-4-methylcoumaryl-7-amide [Deval 1990]
Specific activity in Bos taurus: 56.9 µmol/min/mg (pH 6.0, 37°C) [Sentandreu 2003]; heat-shocked in vitro maturation (IVM) of bovine cumulus-oocyte complexes show significantly high activities and expressions of both cathepsin B, and caspase 3 accompanied by a significant increase in number of TUNEL-positive cells [Balboula 2013]
Function in Bos taurus: malfunction (cathepsin B is involved in several cancers) [Spencer 2009a]; malfunction (cathepsin B significantly decreases the number of apoptotic nuclei in both the cumulus cell layer of matured oocytes and blastocysts) [Balboula 2010]; relation between cathepsin B activity and the quality of in vitro matured cumulus-oocyte complexes, IVM COCs, and denuded oocytes, overview [Balboula 2010]; physiological function (present results implicate cathepsin B activity as one of the possible pathways that are responsible for heat shock-induced apoptosis in bovine cumulus-oocyte complexes) [Balboula 2013]
Localisation in Bos taurus: lysosome [Mycek 1970, Sentandreu 2003, Watanabe 2006, Zhou 2009, Casini 2008, Hoang 2008b, Spencer 2009a, Mura 2010, Balboula 2010]; extracellular [Ruzza 2006]; lysosome (acidic) [Ruzza 2006]
Source tissue in Bos taurus: spleen [Mycek 1970, Spizz 1997, Etherington 1976, Otto 1975, Watanabe 1979, Ruzza 2006, Watanabe 2006, Zhou 2009, Casini 2008, Spencer 2009a, Mura 2010]; cerebral cortex [Suhar 1979]; liver [Deval 1990, Pillay 2002]; kidney [Sentandreu 2003]; commercial preparation [Casini 2008, Hoang 2008b, Spencer 2009a, Mura 2010]; embryo [Balboula 2010]; oocyte [Balboula 2010, Balboula 2013]; ovarian cumulus cell [Balboula 2010]
Post-translational modification in Bos taurus: no redox regulation, enzyme is active over a broad redox potential range [Pillay 2002]
Subunits in Bos taurus: dimer (1 * 25000 + 1 * 5000, SDS-PAGE) [Deval 1990]; dimer (heavy and light chain result from cleavage of mature cathepsin B) [Deval 1990]; monomer (1*30000, SDS-PAGE) [Deval 1990]; x * 31000, single-chain form, x * 23400 or x * 25000, heavy chain of double chain form, SDS-PAGE [Sentandreu 2003]
Molecular weight in Bos taurus: 27500 Da (gel filtration, SDS-PAGE) [Suhar 1979]; 26000 Da (gel filtration) [Etherington 1976]; 25000 Da (1 * 25000 + 1 * 5000, SDS-PAGE) [Deval 1990]; 23400 Da (x * 31000, single-chain form, x * 23400 or x * 25000, heavy chain of double chain form, SDS-PAGE) [Sentandreu 2003]; 25000 Da (x * 31000, single-chain form, x * 23400 or x * 25000, heavy chain of double chain form, SDS-PAGE) [Sentandreu 2003]; 31000 Da (x * 31000, single-chain form, x * 23400 or x * 25000, heavy chain of double chain form, SDS-PAGE) [Sentandreu 2003]
pH optimum in Bos taurus: 6.5 [Suhar 1979]; 3.5 (collagen as substrate) [Etherington 1976]; 4.4-5.5 (attack from C-terminus) [Ruzza 2006]; 7.4 (endoproteolytic attack) [Ruzza 2006]; 6 (assay at) [Casini 2008, Hoang 2008b, Spencer 2009a, Mura 2010]
pH range in Bos taurus: 4.5-7 [Deval 1990]
Temperature optimum in Bos taurus: 30 °C (assay at) [Casini 2008, Spencer 2009a, Mura 2010]; 37 °C (assay at) [Hoang 2008b]
Stability in Bos taurus: enzyme stability in cysteine-containing buffers depends on pH-value, half-life of enzyme at pH 7.0 is about 150 sec, at pH 6.0 about 650 sec, activity of enzyme is similar in both conditions [Pillay 2002]
Crystal structure in Bos taurus: in complex with inhibitor E64c [Yamamoto 2002]; in complex with inhibitor CA074 [Yamamoto 2000]; hanging drop vapour diffusion method, in complex with inhibitors, in 50 mM citrate buffer (pH 3.5) containing 2.2-2.6 M sodium phosphate [Watanabe 2006]

References:
[Mycek 1970] Mycek, M.J. Cathepsins (1970), Methods Enzymol., 19, 285-315.
[Spizz 1997] Spizz, G.; Blackshear, P.J. Identification and characterization of cathepsin B as the cellular MARCKS cleaving enzyme (1997), J. Biol. Chem., 272, 23833-23842.
[Olstein 1983] Olstein, A.D.; Liener, I.E. Comparative studies of mouse liver cathepsin B and an analogous tumor thiol proteinase (1983), J. Biol. Chem., 258, 11049-11056.
[Suhar 1979] Suhar, A.; Marks, N. Purification and properties of brain cathepsin B. Evidence for cleavage of pituitary lipotropins (1979), Eur. J. Biochem., 101, 23-30.
[Etherington 1976] Etherington, D.J. Bovine spleen cathepsin B1 and collagenolytic cathepsin. A comparative study of the properties of the two enzymes in the degradation of native collagen (1976), Biochem. J., 153, 199-209.
[Otto 1975] Otto, K.; Riesenkönig, H. Improved purification of cathepsin B1 and cathepsin B2 (1975), Biochim. Biophys. Acta, 379, 462-475.
[Watanabe 1979] Watanabe, H.; Green, G.D.J.; Shaw, E. A comparison of the behavior of chymotrypsin and cathepsin B towards peptidyl diazomethyl ketones (1979), Biochem. Biophys. Res. Commun., 89, 1354-1360.
[Deval 1990] Deval, C.; Bechet, D.; Obled, A.; Ferrara, M. Purification and properties of different isoforms of bovine cathepsin B (1990), Biochem. Cell Biol., 68, 822-826.
[Stachowiak 2004] Stachowiak, K.; Tokmina, M.; Karpinska, A.; Sosnowska, R.; Wiczk, W. Fluorogenic peptide substrates for carboxydipeptidase activity of cathepsin B (2004), Acta Biochim. Pol., 51, 81-92.
[Sentandreu 2003] Sentandreu, M.A.; Aubry, L.; Ouali, A. Purification of bovine cathepsin B: Proteomic characterization of the different forms and production of specific antibodies (2003), Biochem. Cell Biol., 81, 317-326.
[Yamamoto 2002] Yamamoto, A.; Tomoo, K.; Matsugi, K.; Hara, T.; In, Y.; Murata, M.; Kitamura, K.; Ishida, T. Structural basis for development of cathepsin B-specific noncovalent-type inhibitor: crystal structure of cathepsin B-E64c complex (2002), Biochim. Biophys. Acta, 1597, 244-251.
[Pillay 2002] Pillay, C.S.; Dennison, C. Cathepsin B stability, but not activity, is affected in cysteine:cystine redox buffers (2002), Biol. Chem., 383, 1199-1204.
[Yamamoto 2000] Yamamoto, A.; Tomoo, K.; Hara, T.; Murata, M.; Kitamura, K.; Ishida, T. Substrate specificity of bovine cathepsin B and its inhibition by CA074, based on crystal structure refinement of the complex (2000), J. Biochem., 127, 635-643.
[Gray 2001] Gray, J.; Haran, M.M.; Schneider, K.; Vesce, S.; Ray, A.M.; Owen, D.; White, I.R.; Cutler, P.; Davis, J.B. Evidence that inhibition of cathepsin-B contributes to the neuroprotective properties of caspase inhibitor Tyr-Val-Ala-Asp-chloromethyl ketone (2001), J. Biol. Chem., 276, 32750-32755.
[Crabb 2002] Crabb, J.W.; O'Neil, J.; Miyagi, M.; West, K.; Hoff, H.F. Hydroxynonenal inactivates cathepsin B by forming Michael adducts with active site residues (2002), Protein Sci., 11, 831-840.
[Gilmore 2005] Gilmore, B.F.; Harriott, P.; Walker, B. The inactivation of bovine cathepsin B by novel N-chloro-acetyl-dipeptides: application of the Houghten tea bag methodology to inhibitor synthesis (2005), Biochem. Biophys. Res. Commun., 333, 1284-1288.
[Ebert 2004] Ebert, D.H.; Kopecky-Bromberg, S.A.; Dermody, T.S. Cathepsin B is inhibited in mutant cells selected during persistent reovirus infection (2004), J. Biol. Chem., 279, 3837-3851.
[Ruzza 2006] Ruzza, P.; Quintieri, L.; Osler, A.; Calderan, A.; Biondi, B.; Floreani, M.; Guiotto, A.; Borin, G. Fluorescent, internally quenched, peptides for exploring the pH-dependent substrate specificity of cathepsin B (2006), J. Pept. Sci., 12, 455-461.
[Vasiljeva 2006] Vasiljeva, O.; Papazoglou, A.; Krueger, A.; Brodoefel, H.; Korovin, M.; Deussing, J.; Augustin, N.; Nielsen, B.S.; Almholt, K.; Bogyo, M.; Peters, C.; Reinheckel, T. Tumor cell-derived and macrophage-derived cathepsin B promotes progression and lung metastasis of mammary cancer (2006), Cancer Res., 66, 5242-5250.
[Watanabe 2006] Watanabe, D.; Yamamoto, A.; Tomoo, K.; Matsumoto, K.; Murata, M.; Kitamura, K.; Ishida, T. Quantitative evaluation of each catalytic subsite of cathepsin B for inhibitory activity based on inhibitory activity-binding mode relationship of epoxysuccinyl inhibitors by X-ray crystal structure analyses of complexes (2006), J. Mol. Biol., 362, 979-993.
[Caglic 2009] Caglic, D.; Kosec, G.; Bojic, L.; Reinheckel, T.; Turk, V.; Turk, B. Murine and human cathepsin B exhibit similar properties: possible implications for drug discovery (2009), Biol. Chem., 390, 175-179.
[Vreemann 2009] Vreemann, A.; Qu, H.; Mayer, K.; Andersen, L.B.; Stefana, M.I.; Wehner, S.; Lysson, M.; Farcas, A.M.; Peters, C.; Reinheckel, T.; Kalff, J.; Brix, K. Cathepsin B release from rodent intestine mucosa due to mechanical injury results in extracellular matrix damage in early post-traumatic phases (2009), Biol. Chem., 390, 481-492.
[Tu 2008] Tu, C.; Ortega-Cava, C.F.; Chen, G.; Fernandes, N.D.; Cavallo-Medved, D.; Sloane, B.F.; Band, V.; Band, H. Lysosomal cathepsin B participates in the podosome-mediated extracellular matrix degradation and invasion via secreted lysosomes in v-Src fibroblasts (2008), Cancer Res., 68, 9147-9156.
[Hook 2008] Hook, V.Y.; Kindy, M.; Hook, G. Inhibitors of cathepsin B improve memory and reduce beta-amyloid in transgenic Alzheimer disease mice expressing the wild-type, but not the Swedish mutant, beta-secretase site of the amyloid precursor protein (2008), J. Biol. Chem., 283, 7745-7753.
[Zhou 2009] Zhou, Z.; Wang, Y.; Bryant, S.H. Computational analysis of the cathepsin B inhibitors activities through LR-MMPBSA binding affinity calculation based on docked complex (2009), J. Comput. Chem., 30, 2165-2175.
[Ha 2008] Ha, S.D.; Martins, A.; Khazaie, K.; Han, J.; Chan, B.M.; Kim, S.O. Cathepsin B is involved in the trafficking of TNF-alpha-containing vesicles to the plasma membrane in macrophages (2008), J. Immunol., 181, 690-697.
[Casini 2008] Casini, A.; Gabbiani, C.; Sorrentino, F.; Rigobello, M.P.; Bindoli, A.; Geldbach, T.J.; Marrone, A.; Re, N.; Hartinger, C.G.; Dyson, P.J.; Messori, L. Emerging protein targets for anticancer metallodrugs: inhibition of thioredoxin reductase and cathepsin B by antitumor ruthenium(II)-arene compounds (2008), J. Med. Chem., 51, 6773-6781.
[Hoang 2008b] Hoang, l.e..T.V.; Kim, M.M.; Kim, S.K. Effect of culture conditions on cathepsin B inhibitor production by a marine bacterium, Pseudomonas sp. strain PB01 (2008), J. Microbiol. Biotechnol., 18, 1115-1120.
[Sun 2008] Sun, B.; Zhou, Y.; Halabisky, B.; Lo, I.; Cho, S.H.; Mueller-Steiner, S.; Devidze, N.; Wang, X.; Grubb, A.; Gan, L. Cystatin C-cathepsin B axis regulates amyloid beta levels and associated neuronal deficits in an animal model of Alzheimers disease (2008), Neuron, 60, 247-257.
[Vasiljeva 2008] Vasiljeva, O.; Korovin, M.; Gajda, M.; Brodoefel, H.; Bojic, L.; Krueger, A.; Schurigt, U.; Sevenich, L.; Turk, B.; Peters, C.; Reinheckel, T. Reduced tumour cell proliferation and delayed development of high-grade mammary carcinomas in cathepsin B-deficient mice (2008), Oncogene, 27, 4191-4199.
[Yan 2009] Yan, B.Z.; Wang, W.; Chen, L.Y.; Bi, M.R.; Lu, Y.J.; Li, B.X.; Yang, B.S. Role of cathepsin B-mediated apoptosis in fulminant hepatic failure in mice (2009), World J. Gastroenterol., 15, 1231-1236.
[Hook 2009] Hook, V.Y.; Kindy, M.; Reinheckel, T.; Peters, C.; Hook, G. Genetic cathepsin B deficiency reduces beta-amyloid in transgenic mice expressing human wild-type amyloid precursor protein (2009), Biochem. Biophys. Res. Commun., 386, 284-288.
[Oberle 2010] Oberle, C.; Huai, J.; Reinheckel, T.; Tacke, M.; Rassner, M.; Ekert, P.G.; Buellesbach, J.; Borner, C. Lysosomal membrane permeabilization and cathepsin release is a Bax/Bak-dependent, amplifying event of apoptosis in fibroblasts and monocytes (2010), Cell Death Differ., 17, 1167-1178.
[Zhang 2009] Zhang, C.; Sun, J.B.; Liu, D.C.; Cui, Y.Q.; Liu, S.; Sun, H.C. Preliminary research on the pathological role of cathepsin-B in subcutaneous heteroplastic pancreatic carcinoma in nude mice (2009), Chin. Med. Sci., 122, 2489-2496.
[Spencer 2009a] Spencer, J.; Casini, A.; Zava, O.; Rathnam, R.P.; Velhanda, S.K.; Pfeffer, M.; Callear, S.K.; Hursthouse, M.B.; Dyson, P.J. Excellent correlation between cathepsin B inhibition and cytotoxicity for a series of palladacycles (2009), Dalton Trans., 2009, 10731-10735.
[Terada 2010] Terada, K.; Yamada, J.; Hayashi, Y.; Wu, Z.; Uchiyama, Y.; Peters, C.; Nakanishi, H. Involvement of cathepsin B in the processing and secretion of interleukin-1beta in chromogranin A-stimulated microglia (2010), Glia, 58, 114-124.
[Dong 2009] Dong, Y.; Lin, J.; Lu, X.; Zheng, Z.; Ren, X.; Zhang, H.; He, J.; Yang, J. Cathepsin B inhibitory tetraene lactones from the fungus Talaromyces wortmannii (2009), Helv. Chim. Acta, 92, 567-574.
[Moles 2009] Moles, A.; Tarrats, N.; Fernandez-Checa, J.C.; Mari, M. Cathepsins B and D drive hepatic stellate cell proliferation and promote their fibrogenic potential (2009), Hepatology, 49, 1297-1307.
[Ha 2010] Ha, S.D.; Ham, B.; Mogridge, J.; Saftig, P.; Lin, S.; Kim, S.O. Cathepsin B-mediated autophagy flux facilitates the anthrax toxin receptor 2-mediated delivery of anthrax lethal factor into the cytoplasm (2010), J. Biol. Chem., 285, 2120-2129.
[Mura 2010] Mura, P.; Camalli, M.; Casini, A.; Gabbiani, C.; Messori, L. Trans-cis-cis-[RuCl2(DMSO)2(2-amino-5-methyl-thiazole)2], (PMRu52), a novel ruthenium(II) compound acting as a strong inhibitor of cathepsin B (2010), J. Inorg. Biochem., 104, 111-117.
[Johnson 2009] Johnson, E.M.; Doyle, J.D.; Wetzel, J.D.; McClung, R.P.; Katunuma, N.; Chappell, J.D.; Washington, M.K.; Dermody, T.S. Genetic and pharmacologic alteration of cathepsin expression influences reovirus pathogenesis (2009), J. Virol., 83, 9630-9640.
[Oztay 2010] Oztay, F.; Gezginci-Oktayoglu, S.; Bayrak, B.B.; Yanardag, R.; Bolkent, S. Cathepsin B inhibition improves lung injury associated to D-galactosamine/tumor necrosis factor-alpha-induced liver injury in mice (2010), Mol. Cell. Biochem., 333, 65-72.
[Lemaire 2009] Lemaire, G.; Guittet, O.; Vesin, M.; Lepoivre, M.; Cottet, M. Glutathione depletion reveals impairment of antigen processing and inhibition of cathepsin activity by nitric oxide in antigen-presenting cells (2009), Mol. Immunol., 46, 1100-1108.
[Balboula 2010] Balboula, A.Z.; Yamanaka, K.; Sakatani, M.; Hegab, A.O.; Zaabel, S.M.; Takahashi, M. Cathepsin B activity is related to the quality of bovine cumulus oocyte complexes and its inhibition can improve their developmental competence (2010), Mol. Reprod. Dev., 77, 439-448.
[Wang 2012] Wang, C.; Sun, B.; Zhou, Y.; Grubb, A.; Gan, L. Cathepsin B degrades amyloid-beta in mice expressing wild-type human amyloid precursor protein (2012), J. Biol. Chem., 287, 39834-39841.
[Wong 2013] Wong, W.P.; Altemus, J.B.; Hester, J.F.; Chan, E.R.; Cote, J.F.; Serre, D.; Sehayek, E. Cathepsin B is a novel gender-dependent determinant of cholesterol absorption from the intestine (2013), J. Lipid Res., 54, 816-822.
[Balboula 2013] Balboula, A.Z.; Yamanaka, K.; Sakatani, M.; Kawahara, M.; Hegab, A.O.; Zaabel, S.M.; Takahashi, M. Cathepsin B activity has a crucial role in the developmental competence of bovine cumulus-oocyte complexes exposed to heat shock during in vitro maturation (2013), Reproduction, 146, 407-417.
[Toomey 2014] Toomey, C.B.; Cauvi, D.M.; Hamel, J.C.; Ramirez, A.E.; Pollard, K.M. Cathepsin B regulates the appearance and severity of mercury-induced inflammation and autoimmunity (2014), Toxicol. Sci., 142, 339-349.
[Ni 2019] Ni, J.; Wu, Z.; Stoka, V.; Meng, J.; Hayashi, Y.; Peters, C.; Qing, H.; Turk, V.; Nakanishi, H. Increased expression and altered subcellular distribution of cathepsin B in microglia induce cognitive impairment through oxidative stress and inflammatory response in mice (2019), Aging Cell, 18, e12856 .
[Xiaofei 2018] Xiaofei, C.; Yanqing, L.; Dongkai, Z.; Dong, C.; Feng, Z.; Weilin, W. Identification of cathepsin B as a novel target of hypoxia-inducible factor-1-alpha in HepG2 cells (2018), Biochem. Biophys. Res. Commun., 503, 1057-1062 .
[Demcsak 2019] Demcsak, A.; Geisz, A.; Sahin-Toth, M. Engineering mouse cationic trypsinogen for rapid and selective activation by cathepsin B (2019), Sci. Rep., 9, 9188 .